4-methyl-N1-(3-phenylpropyl)benzene-1,2-diamine
Mus musculus, Comparative Toxicogenomics Database, MeSH C549066

4-methyl-N1-(3-phenylpropyl)benzene-1,2-diamine results in decreased expression of protein:
- Nlrp3, Pycard, Tlr2 (PMID 31836503)

4-methyl-N1-(3-phenylpropyl)benzene-1,2-diamine results in decreased expression of mRNA:
- Gclc, Gclm (PMID 20159942)

4-methyl-N1-(3-phenylpropyl)benzene-1,2-diamine results in decreased cleavage of protein:
- Casp1 (PMID 31836503)

Interactions in context:
- 4-methyl-N1-(3-phenylpropyl)benzene-1,2-diamine inhibits the reaction [bisphenol A results in increased activity of BAX protein] (PMID 33485121)
- 4-methyl-N1-(3-phenylpropyl)benzene-1,2-diamine inhibits the reaction [bisphenol A results in decreased activity of BCL2 protein] (PMID 33485121)
- 4-methyl-N1-(3-phenylpropyl)benzene-1,2-diamine inhibits the reaction [Cisplatin results in increased expression of BCL2A1A mRNA] (PMID 26546572)
- 4-methyl-N1-(3-phenylpropyl)benzene-1,2-diamine inhibits the reaction [Cisplatin results in increased expression of CARD10 mRNA] (PMID 26546572)
- 4-methyl-N1-(3-phenylpropyl)benzene-1,2-diamine inhibits the reaction [Cisplatin results in increased expression of CARD11 mRNA] (PMID 26546572)
- 4-methyl-N1-(3-phenylpropyl)benzene-1,2-diamine inhibits the reaction [Cisplatin results in increased expression of CASP1 mRNA] (PMID 26546572)
- 4-methyl-N1-(3-phenylpropyl)benzene-1,2-diamine inhibits the reaction [Particulate Matter results in increased cleavage of CASP1 protein] (PMID 31836503)
- 4-methyl-N1-(3-phenylpropyl)benzene-1,2-diamine inhibits the reaction [bisphenol A results in increased activity of CASP3 protein] (PMID 33485121)
- 4-methyl-N1-(3-phenylpropyl)benzene-1,2-diamine inhibits the reaction [Cisplatin results in increased expression of CASP8 mRNA] (PMID 26546572)
- 4-methyl-N1-(3-phenylpropyl)benzene-1,2-diamine inhibits the reaction [Cisplatin results in increased expression of CCL2 mRNA] (PMID 26546572)
- 4-methyl-N1-(3-phenylpropyl)benzene-1,2-diamine inhibits the reaction [bisphenol A results in decreased activity of CCND1 protein] (PMID 33485121)
- 4-methyl-N1-(3-phenylpropyl)benzene-1,2-diamine inhibits the reaction [bisphenol A results in decreased activity of CCND2 protein] (PMID 33485121)
- 4-methyl-N1-(3-phenylpropyl)benzene-1,2-diamine inhibits the reaction [bisphenol A results in decreased expression of CLDN1 mRNA] (PMID 33485121)
- 4-methyl-N1-(3-phenylpropyl)benzene-1,2-diamine inhibits the reaction [bisphenol A results in decreased expression of CLDN4 mRNA] (PMID 33485121)
- 4-methyl-N1-(3-phenylpropyl)benzene-1,2-diamine inhibits the reaction [Cisplatin results in increased expression of CXCL1 protein] (PMID 26546572)
- 4-methyl-N1-(3-phenylpropyl)benzene-1,2-diamine inhibits the reaction [Cisplatin results in increased expression of EIF2AK2 mRNA] (PMID 26546572)
- 4-methyl-N1-(3-phenylpropyl)benzene-1,2-diamine inhibits the reaction [Cisplatin results in increased expression of F2R mRNA] (PMID 26546572)
- 4-methyl-N1-(3-phenylpropyl)benzene-1,2-diamine inhibits the reaction [Diethylhexyl Phthalate results in increased cleavage of GSDMD protein] (PMID 36774801)
- 4-methyl-N1-(3-phenylpropyl)benzene-1,2-diamine inhibits the reaction [Cisplatin results in increased expression of IFNG mRNA] (PMID 26546572)
- 4-methyl-N1-(3-phenylpropyl)benzene-1,2-diamine inhibits the reaction [Cisplatin results in increased expression of IL10 mRNA] (PMID 26546572)
- 4-methyl-N1-(3-phenylpropyl)benzene-1,2-diamine inhibits the reaction [Diethylhexyl Phthalate results in increased secretion of and results in increased cleavage of IL1B protein] (PMID 36774801)
- 4-methyl-N1-(3-phenylpropyl)benzene-1,2-diamine inhibits the reaction [aristolochic acid I results in increased secretion of IL6 protein] (PMID 37084829)
- 4-methyl-N1-(3-phenylpropyl)benzene-1,2-diamine inhibits the reaction [Cisplatin results in increased expression of IL6 protein] (PMID 26546572)
- 4-methyl-N1-(3-phenylpropyl)benzene-1,2-diamine inhibits the reaction [Cisplatin results in increased expression of LTA mRNA] (PMID 26546572)
- 4-methyl-N1-(3-phenylpropyl)benzene-1,2-diamine inhibits the reaction [aristolochic acid I results in increased expression of MMP9 mRNA] (PMID 37084829)
- 4-methyl-N1-(3-phenylpropyl)benzene-1,2-diamine inhibits the reaction [aristolochic acid I results in increased expression of MMP9 protein] (PMID 37084829)
- 4-methyl-N1-(3-phenylpropyl)benzene-1,2-diamine inhibits the reaction [Cisplatin results in increased activity of MPO protein] (PMID 26546572)
- 4-methyl-N1-(3-phenylpropyl)benzene-1,2-diamine inhibits the reaction [Cisplatin results in increased expression of NFKBIA mRNA] (PMID 26546572)
- 4-methyl-N1-(3-phenylpropyl)benzene-1,2-diamine inhibits the reaction [Diethylhexyl Phthalate results in increased expression of NLRP3 protein] (PMID 36774801)
- 4-methyl-N1-(3-phenylpropyl)benzene-1,2-diamine inhibits the reaction [Particulate Matter results in increased expression of NLRP3 protein] (PMID 31836503)
- 4-methyl-N1-(3-phenylpropyl)benzene-1,2-diamine inhibits the reaction [bisphenol A results in decreased expression of OCLN mRNA] (PMID 33485121)
- 4-methyl-N1-(3-phenylpropyl)benzene-1,2-diamine inhibits the reaction [bisphenol A results in decreased activity of PCNA protein] (PMID 33485121)
- 4-methyl-N1-(3-phenylpropyl)benzene-1,2-diamine inhibits the reaction [Particulate Matter results in increased expression of PYCARD protein] (PMID 31836503)
- 4-methyl-N1-(3-phenylpropyl)benzene-1,2-diamine inhibits the reaction [Cisplatin results in increased expression of REL mRNA] (PMID 26546572)
- 4-methyl-N1-(3-phenylpropyl)benzene-1,2-diamine inhibits the reaction [Cisplatin results in increased expression of RELA mRNA] (PMID 26546572)
- 4-methyl-N1-(3-phenylpropyl)benzene-1,2-diamine inhibits the reaction [Diethylhexyl Phthalate results in increased phosphorylation of RELA protein] (PMID 36774801)
- 4-methyl-N1-(3-phenylpropyl)benzene-1,2-diamine inhibits the reaction [Particulate Matter results in increased phosphorylation of RELA protein] (PMID 31836503)
- 4-methyl-N1-(3-phenylpropyl)benzene-1,2-diamine inhibits the reaction [Cisplatin results in increased expression of RIPK1 protein] (PMID 26546572)
- 4-methyl-N1-(3-phenylpropyl)benzene-1,2-diamine inhibits the reaction [Cisplatin results in increased expression of RIPK2 mRNA] (PMID 26546572)
- 4-methyl-N1-(3-phenylpropyl)benzene-1,2-diamine inhibits the reaction [Cisplatin results in increased expression of RIPK3 protein] (PMID 26546572)
- 4-methyl-N1-(3-phenylpropyl)benzene-1,2-diamine inhibits the reaction [Cisplatin results in increased expression of STAT1 mRNA] (PMID 26546572)
- 4-methyl-N1-(3-phenylpropyl)benzene-1,2-diamine inhibits the reaction [Cisplatin results in increased expression of TBK1 mRNA] (PMID 26546572)
- 4-methyl-N1-(3-phenylpropyl)benzene-1,2-diamine inhibits the reaction [bisphenol A results in decreased expression of TJP1 mRNA] (PMID 33485121)
- [4-methyl-N1-(3-phenylpropyl)benzene-1,2-diamine co-treated with Particulate Matter] results in decreased expression of TLR2 protein (PMID 31836503)
- 4-methyl-N1-(3-phenylpropyl)benzene-1,2-diamine inhibits the reaction [Cisplatin results in increased expression of TLR6 mRNA] (PMID 26546572)
- 4-methyl-N1-(3-phenylpropyl)benzene-1,2-diamine inhibits the reaction [Cisplatin results in increased expression of TNF protein] (PMID 26546572)
- 4-methyl-N1-(3-phenylpropyl)benzene-1,2-diamine inhibits the reaction [Diethylhexyl Phthalate results in increased expression of TNF protein] (PMID 36774801)
- 4-methyl-N1-(3-phenylpropyl)benzene-1,2-diamine inhibits the reaction [Cisplatin results in increased expression of TNFSF14 mRNA] (PMID 26546572)
- 4-methyl-N1-(3-phenylpropyl)benzene-1,2-diamine inhibits the reaction [Cisplatin results in increased expression of TRAF3 mRNA] (PMID 26546572)

Effects on cell and tissue processes:
- 4-methyl-N1-(3-phenylpropyl)benzene-1,2-diamine inhibits the reaction [[bisphenol A results in decreased epithelial cell-cell adhesion] which results in increased transport of fluorescein isothiocyanate dextran], in Colon, Epithelial Cells, Cell Line (PMID 33485121)
- 4-methyl-N1-(3-phenylpropyl)benzene-1,2-diamine inhibits the reaction [Diethylhexyl Phthalate results in increased ovarian follicle atresia], in Ovary, Ovarian Follicle (PMID 36774801)
